Text mining of the figure suggests these Homo sapiens genes: TNF, SRC, EGF, HBEGF, EGFR

Caption: Classical signaling pathways activated by GPER. GPER binds to its endogenous ligands (estrogen and aldosterone), leading to multiple downstream cascades, including ERK, PI3K/AKT, AMPK/PKA, and NF-kB pathways. Activation of Src via GPER results in the release of matrix metalloproteinase (MMP) mediation of heparin-binding epidermal growth factor (HB-EGF) cleavage, followed by transactivation of the EGF receptor (EGFR), which in turn causes the activation of extracellular signal-regulated kinases (ERK) and the activation of phosphatidylinositol 3-kinase (PI3K) and serine/threonine kinase (PI3K/AKT). GPER stimulates the AMPK signaling pathway, which increases adenylyl cyclase (AC) activity to stimulate the cAMP-activated downstream protein kinase A (PKA) signal pathway that inhibits ERK. GPER also reduces the phosphorylation, nuclear localization, and transcriptional activity of the NF-κB pathway.
Paper: The Role of G Protein-Coupled Estrogen Receptor (GPER) in Vascular Pathology and Physiology. Fujie Xu, et al. Biomolecules. 2023 Sep;13(9):1410. PMC10526873, F1
Pathway figure: G Protein-Coupled Estrogen Receptor (GPER) in Vascular Pathology and Physiology
